EC 1.2.1.81: sulfoacetaldehyde dehydrogenase (acylating) (BRENDA)
Reaction: 2-sulfoacetaldehyde + CoA + NADP+ = sulfoacetyl-CoA + NADPH + H+
Class: Oxidoreductases > Acting on the aldehyde or oxo group of donors > With NAD+ or NADP+ as acceptor
Synonyms: SauS
MetaCyc pathways: sulfoacetate degradation

Protein:
- sauS (Q0K845); Cupriavidus necator, Cupriavidus necator H16 / ATCC 23440 / NCIB 10442 / S-10-1 [Weinitschke 2010]

Natural substrates and products:
- sulfoacetyl-CoA + NADPH + H+ -> 2-sulfoacetaldehyde + CoA + NADP+ (the enzyme is involved in degradation of sulfoacetate); Cupriavidus necator, Cupriavidus necator H16 / ATCC 23440 / NCIB 10442 / S-10-1 [Weinitschke 2010]

Substrates and products:
- 2-sulfoacetaldehyde + CoA + NADP+ <=> sulfoacetyl-CoA + NADPH + H+ (specific for NADP+, no activity with NAD+. The enzyme is specific for sulfoacetaldehyde. No activity with: acetaldehyde, phosphonoacetaldehyde, glycolaldehyde, formaldehyde, propionaldehyde, succinic semialdehyde, glyoxylate, betaine aldehyde, glyceraldehyde, and 2-oxobutanoic acid); Cupriavidus necator, Cupriavidus necator H16 / ATCC 23440 / NCIB 10442 / S-10-1 [Weinitschke 2010]

Cofactors:
- NADP+ (specific for NADP+, no activity with NAD+); Cupriavidus necator [Weinitschke 2010]

Inhibitors (-):
- no inhibition: acetaldehyde, phosphonoacetaldehyde, glycolaldehyde, formaldehyde, propionaldehyde, succinic semialdehyde, glyoxylate, betaine aldehyde, glyceraldehyde, and 2-oxobutanoic acid; Cupriavidus necator [Weinitschke 2010]

KM:
- 0.064 mM for NADP+ (pH 9.0, temperature not specified in the publication); Cupriavidus necator [Weinitschke 2010]
- 0.102 mM for CoA (pH 9.0, temperature not specified in the publication); Cupriavidus necator [Weinitschke 2010]
- 0.33 mM for 2-sulfoacetaldehyde (pH 9.0, temperature not specified in the publication); Cupriavidus necator [Weinitschke 2010]

Function:
- malfunction (deletion mutant does not grow on sulfoacetate); Cupriavidus necator [Weinitschke 2010]

Expression:
- up-regulated (inducible activity. Extracts of acetate-, taurine-, or isethionate-grown cells show no activity, extracts of sulfoacetate-grown cells catalyze the reaction); Cupriavidus necator [Weinitschke 2010]

Source tissue:
- culture condition:2-sulfoacetate-grown cell (inducible activity. Extracts of acetate-, taurine-, or isethionate-grown cells show no activity, extracts of sulfoacetate-grown cells catalyze the reaction); Cupriavidus necator [Weinitschke 2010]

Subunits:
- dimer (2 * 52000, SDS-PAGE); Cupriavidus necator [Weinitschke 2010]

Molecular weight:
- 115000 Da (gel filtration); Cupriavidus necator [Weinitschke 2010]
- 52000 Da (2 * 52000, SDS-PAGE); Cupriavidus necator [Weinitschke 2010]

pH optimum:
- 9; Cupriavidus necator [Weinitschke 2010]

Storage:
- 4°C or -18°C, 1 week, 30% loss of activity; Cupriavidus necator [Weinitschke 2010]

Names used:
- SauS; Cupriavidus necator [Weinitschke 2010]

References:
[Weinitschke 2010] Weinitschke, S.; Hollemeyer, K.; Kusian, B.; Bowien, B.; Smits, T.H.; Cook, A.M. Sulfoacetate is degraded via a novel pathway involving sulfoacetyl-CoA and sulfoacetaldehyde in Cupriavidus necator H16 (2010), J. Biol. Chem., 285, 35249-35254.